# cathelicidin antimicrobial peptide
KEGG ortholog K13916
Symbol: CAMP, LL37

Pathways:
- Neutrophil extracellular trap formation (map04613)
- NOD-like receptor signaling pathway (map04621)
- Salivary secretion (map04970)
- Staphylococcus aureus infection (map05150)
- Tuberculosis (map05152)

Genes in model organisms:
- Homo sapiens (human): CAMP
- Mus musculus (house mouse): Camp
- Rattus norvegicus (rat): Camp

Cross-references:
- TC: 1.C.33.1.6 1.C.33.1.10

References:
- Agerberth B et al. FALL-39, a putative human peptide antibiotic, is cysteine-free and expressed in bone marrow and testis. Proc Natl Acad Sci U S A 92:195-9 (1995) PMID:7529412
